# CEP290 (centrosomal protein 290)

Organism: Homo sapiens
Source: CollecTRI2
Regulator class: candidate transcription cofactor
Content: signed links from curated resources and from text mining of abstracts (ExTRI2); counts in brackets are statements of an increase or a decrease

Activated targets (2):
- UNC119B (unc-119 lipid binding chaperone B): ExTRI2; PMID 34155518
- TTC8 (tetratricopeptide repeat domain 8): ExTRI2; PMID 25552655

Targets with no sign in the literature, given a positive sign by the database's default rules (7):
- GNRH1 (gonadotropin releasing hormone 1): ExTRI2; PMID 33299522
- RAB8A (RAB8A, member RAS oncogene family): ExTRI2; PMID 24421332
- RPGR (retinitis pigmentosa GTPase regulator): ExTRI2; PMID 26936822
- TMEM138 (transmembrane protein 138): ExTRI2; PMID 26982032
- TMEM17 (transmembrane protein 17): ExTRI2; PMID 26982032
- TMEM231 (transmembrane protein 231): ExTRI2; PMID 26982032
- TMEM67 (transmembrane protein 67): ExTRI2; PMID 17564974
